Relations of Homo sapiens ATP6V1D in Recon X, through Pathway Commons
Pathway Commons derived these pairs by rule from the database's reactions. Any PMIDs belong to those reactions, and may not test the pair.

ATP6V1D catalyses a step that follows the step catalysed by ABTB2 [PMID 1657986, 10224039, 12054464, 12628346]; AQP8 [PMID 10224039, 12628346, 15749715]; CA1 [PMID 120192, 234739, 1554744, 2169869, 3080418, 4994926 and 21 more]; CA12 [PMID 7574487, 10224039, 11101628, 11172051, 11676494, 12628346 and 1 more]; CA13 [PMID 120192, 234739, 1554744, 2169869, 3080418, 4994926 and 21 more]; CA2 [PMID 120192, 234739, 1554744, 2169869, 3080418, 4994926 and 21 more]; CA3 [PMID 120192, 234739, 1554744, 2169869, 3080418, 4994926 and 21 more]; CA4 [PMID 7574487, 10224039, 11101628, 11172051, 11676494, 12628346 and 1 more]; CA7 [PMID 120192, 234739, 1554744, 2169869, 3080418, 4994926 and 21 more]; CA9 [PMID 7574487, 10224039, 11101628, 11172051, 11676494, 12628346 and 1 more]; CAT [PMID 1657986, 10224039, 12054464, 12628346]; ITPA [PMID 10224039, 10727395, 12628346]; NME1 [PMID 9572882, 9916796, 9924799, 10224039, 10888887, 12628346 and 3 more]; NME1-NME2 [PMID 10224039, 12628346]; NME2 [PMID 9572882, 9916796, 9924799, 10224039, 10888887, 12628346 and 3 more]; NME3 [PMID 9572882, 9916796, 10224039, 10888887, 12628346, 18157129 and 2 more]; NME4 [PMID 9098850, 9572882, 9916796, 10224039, 10888887, 12628346 and 3 more]; NME5 [PMID 9572882, 9916796, 10224039, 10888887, 12628346, 18157129 and 2 more]; NME6 [PMID 9572882, 9916796, 10224039, 10888887, 12628346, 18157129 and 2 more]; NME7 [PMID 9572882, 9916796, 10224039, 10888887, 12628346, 18157129 and 2 more]; NUDT2 [PMID 7767787, 9479504, 10224039, 12628346]; PKLR [PMID 1896471, 2040271, 3126495, 10224039, 11960989, 12628346 and 5 more]; PKM [PMID 1896471, 2040271, 3126495, 10224039, 11960989, 12628346 and 5 more]; SGPL1 [PMID 1459, 8132483, 10224039, 12628346, 14598172, 18406340]; SLC25A19 [PMID 10224039, 11226231, 12628346].
ATP6V1D catalyses a step that follows the step catalysed by SLC25A4 [PMID 2648994, 5840415, 5857365, 9587671, 10224039, 11809823 and 4 more]; SLC5A1 [PMID 2490366, 8063771, 10224039, 11024018, 11034615, 12628346 and 1 more]; TMEM54 [PMID 10224039, 12628346].
ATP6V1D catalyses a step that precedes the step catalysed by AK1 [PMID 40615, 10224039, 11912132, 12628346, 17662945]; AK5 [PMID 9434148, 10224039, 12628346]; AK7 [PMID 10224039, 12628346]; GUK1 [PMID 177353, 211390, 6248551, 8663313, 10224039, 12628346 and 1 more]; MTAP [PMID 2543672, 3091600, 6785752, 10224039, 12628346, 16000004 and 2 more]; NME1 [PMID 9572882, 9916796, 9924799, 10224039, 10888887, 12628346 and 3 more]; NME1-NME2 [PMID 10224039, 12628346]; NME2 [PMID 9572882, 9916796, 9924799, 10224039, 10888887, 12628346 and 3 more]; NME3 [PMID 9572882, 9916796, 10224039, 10888887, 12628346, 18157129 and 2 more]; NME4 [PMID 9098850, 9572882, 9916796, 10224039, 10888887, 12628346 and 3 more]; NME5 [PMID 9572882, 9916796, 10224039, 10888887, 12628346, 18157129 and 2 more]; NME6 [PMID 9572882, 9916796, 10224039, 10888887, 12628346, 18157129 and 2 more]; NME7 [PMID 9572882, 9916796, 10224039, 10888887, 12628346, 18157129 and 2 more]; PKLR [PMID 1896471, 2040271, 3126495, 10224039, 11960989, 12628346 and 5 more]; PKM [PMID 1896471, 2040271, 3126495, 10224039, 11960989, 12628346 and 5 more]; PYGB [PMID 2667896, 3346228, 10224039, 10949035, 12628346, 17662945]; PYGL [PMID 2667896, 3346228, 10224039, 10949035, 12628346, 17662945]; PYGM [PMID 2667896, 3346228, 10224039, 10949035, 12628346, 17662945]; RRM1 [PMID 10224039, 12628346, 14729598]; RRM2 [PMID 10224039, 12628346, 14729598]; SGPL1 [PMID 1459, 8132483, 10224039, 12628346, 14598172, 18406340]; SLC25A4 [PMID 2648994, 5840415, 5857365, 9587671, 10224039, 11809823 and 4 more]; TMEM54 [PMID 10224039, 12628346].
ATP6V1D controls consumption of ATP(4-) [PMID 10224039, 12628346, 17662945]; water [PMID 10224039, 12628346, 17662945].
ATP6V1D controls production of ADP [PMID 10224039, 12628346]; hydrogenphosphate [PMID 10224039, 12628346, 17662945]; proton [PMID 10224039, 12628346].
ATP6V1D is in a complex with ATP6V0B [PMID 14681455, 32001091, 33065002]; ATP6V0C [PMID 14681455, 32001091, 33065002]; ATP6V0D1; ATP6V0E1; ATP6V1A [PMID 14681455, 32001091, 33065002]; ATP6V1B1; ATP6V1B2; ATP6V1C1; ATP6V1C2; ATP6V1E1; ATP6V1E2; ATP6V1F [PMID 14681455, 32001091, 33065002]; ATP6V1G1; ATP6V1G2; ATP6V1G3; ATP6V1H [PMID 14681455, 32001091, 33065002]; TCIRG1 [PMID 14681455, 32001091, 33065002].